Reaction: GDP-4-dehydro-6-deoxy-alpha-D-mannose(2-) (CHEBI:57964) + NADPH(4-) (CHEBI:57783) + hydron (CHEBI:15378) => GDP-beta-L-fucose(2-) (CHEBI:57273) + NADP(3-) (CHEBI:58349)

Mechanism proposal 1 (rating 3 of 3): This mechanism proposal involves and ordered sequence of epimerisations, both catalysed by the same residues. In the first epimerisation Cys109 deprotonates C3 of the substrate to form an enolate which is then reprotonated on the opposite face by His179. In the second epimerisation Cys109 deprotonates C5 of the substrate. The resulting enolate is reprotonated by His179 on the opposite face. The final step involves the reduction of the carbonyl at C4 by NADPH. This is catalysed by Tyr136 of the conserved catalytic triad.
Step 1. Cys109 acts as a base to deprotonate C3 of the substrate, forming an enolate intermediate.
Step 2. His179 acts as an acid, protonating the opposite face and completing the first epimerisation.
Step 3. In the second epimerisation Cys109 deprotonates C5 of the intermediate to form an enolate intermediate.
Step 4. His179 reprotonates the enolate intermediate on the opposite face.
Step 5. In the final step the carbonyl at C4 is reduced by NADPH and while the resulting alkoxide is protonated by Tyr136. Tyr136 is protonated by Ser107 which is then reprotonated by water following this step.
Chemical components: bimolecular nucleophilic addition, overall product formed, hydride transfer, intermediate collapse, assisted keto-enol tautomerisation, overall reactant used, intermediate formation, proton transfer, aromatic unimolecular elimination by the conjugate base
References: (PMID:19053199); (PMID:11021971)

Mechanism proposal 2 (rating 1 of 3): Epimerisation of GDP-4-keto-6-deoxy-D-mannose occurs at C3 and C5 of the sugar. The mechanism involves the formation of a enolate intermediate from the keto substrate. Tyr136 acts as a general acid/base catalyst. With its pKa lowered by Lys140, it transiently protonates C4-keto group of the sugar to promote the formation of the enolate intermediate and also stabilise it. C3 or C5 of the enolate intermediate is then deprotonate by a base and reprotonate again from the opposite face of the sugar ring. Based on crystal structure and site-directed mutagenesis studies, both Cys109 and His179 can play the role of this base in abstracting a proton from C3 or C5 of the sugar ring.
Step 1. His179 initiates a keto-enol tautomerisation by removing the C3 proton of the substrate, forming an enolic intermediate and resulting in concomitant protonation of the C4 oxygen by Tyr136.
Step 2. Tyr136 initiates a keto-enol tautomerisation by removing the O4 proton, forming the keto form and protonation of C3 by His179 completes the epimerisation of the substrate, i.e. the proton is added to the opposite side of the ring from which it was removed.
Step 3. His179 removes the C5 proton leading to the formation of an enolic intermediate and protonation of the C4 oxygen by Tyr136.
Step 4. Tyr136 deprotonates the substrate at O4 leading to the formation of the keto form and protonation of C5 by His179. This proton is added on the opposite side of the ring from which it was removed.
Step 5. NADPH transfers a hydride from its C4 position to the C4 position of the sugar. The resulting alkoxide is protonated by Tyr136, which is in turn protonated by Ser107.
Step 6. Inferred return step in which Ser107 is re-protonated by water.
Chemical components: bimolecular nucleophilic addition, intermediate terminated, inferred reaction step, overall product formed, native state of enzyme regenerated, hydride transfer, proton relay, unimolecular elimination by the conjugate base, assisted keto-enol tautomerisation, overall reactant used, intermediate formation, proton transfer
References: (PMID:9862812); (PMID:11021971)

Catalytic residues:
- His179 (His179 in PDB 1e6u chain A, CATH 3.90.25.10): hydrogen bond acceptor, hydrogen bond donor, proton acceptor, proton donor
- Tyr136 (Tyr136 in PDB 1e6u chain A, CATH 3.40.50.720): electrostatic stabiliser, hydrogen bond acceptor, hydrogen bond donor, proton acceptor, proton donor, proton relay
- Lys140 (Lys140 in PDB 1e6u chain A, CATH 3.40.50.720): electrostatic stabiliser, hydrogen bond donor, increase acidity, increase basicity
- Ser107 (Ser107 in PDB 1e6u chain A, CATH 3.40.50.720): electrostatic stabiliser, hydrogen bond acceptor, hydrogen bond donor, increase acidity, increase basicity, proton acceptor, proton donor
- Ser108 (Ser108 in PDB 1e6u chain A, CATH 3.40.50.720): electrostatic stabiliser, hydrogen bond donor
- Cys109 (Cys109 in PDB 1e6u chain A, CATH 3.40.50.720): electrostatic stabiliser, hydrogen bond donor, proton acceptor

The enzyme is GDP-L-fucose synthase (EC 1.1.1.271), M-CSA entry 227. Reference protein: fcl (P32055) of Escherichia coli (strain K12).
GDP-4-keto-6-deoxy-D-mannose epimerase/reductase (GMER) is a bifunctional enzyme, catalysing the last two steps, epimerisation and reduction, in the biosynthesis of GDP-L-fucose, the substrate of fucosyl transferases. In bacteria, fucose is a component of the capsular polysaccharides and lipopolysaccharides which function as antigenic determinants. In humans, fucose is a Lewis system antigen. It is a ligand to selectin and is involved in leukocytes and tumour cell adhesion to the endothelium. Human deficient in the biosynthesis of GDP fucose suffer from immune disorder adhesion deficiency type II, which can lead to serious symptoms, for instance, immunodeficiency and psychomotor retardation
